Reaction: L 2 hydroxyisocaproate + NAD(+) = NADH + 4-methyl-2-oxopentanoate
Not balanced or not checked.
Compounds:
- L 2 hydroxyisocaproate (MNXM1091707; biggM:2hxic__L)
- NAD(+) (MNXM8; chebi:57540), C21H26N7O14P2, charge -1, SMILES NC(=O)C1=CC=C[N+]([C@@H]2O[C@H](COP(=O)([O-])OP(=O)([O-])OC[C@H]3O[C@@H](N4C=NC5=C4N=CN=C5N)[C@H](O)[C@@H]3O)[C@@H](O)[C@H]2O)=C1
- NADH (MNXM10; chebi:57945), C21H27N7O14P2, charge -2, SMILES NC(=O)C1=CN([C@@H]2O[C@H](COP(=O)([O-])OP(=O)([O-])OC[C@H]3O[C@@H](N4C=NC5=C4N=CN=C5N)[C@H](O)[C@@H]3O)[C@@H](O)[C@H]2O)C=CC1
- 4-methyl-2-oxopentanoate (MNXM404; chebi:17865), C6H9O3, charge -1, SMILES CC(C)CC(=O)C(=O)[O-]

The same reaction in each source database:
- BiGG: Nicotinamide adenine dinucleotide + L 2 hydroxyisocaproate = 4-Methyl-2-oxopentanoate + H+ + Nicotinamide adenine dinucleotide - reduced

Names: L 2 hydroxyisocaproate dehydrogenase

Source identifiers: BiGG 2HXICDH
MetaNetX MNXR153879
